A compound

## Properties
  Formula: C5H6N2O3R2

The compound described above: Dehydropeptide
KEGG compound C02144

## Cross-references
  PubChem: 5223
  ChEBI: 4369
